MNXR195023: reaction in the MetaNetX namespace

Reaction: Sinapyl caffeate + CoA = sinapyl alcohol + caffeoyl-CoA
Not balanced or not checked.
Compounds:
- Sinapyl caffeate (MNXM1137347; sabiorkM:31744)
- CoA (MNXM727276; chebi:57287), C21H32N7O16P3S, charge -4, SMILES CC(C)(COP(=O)([O-])OP(=O)([O-])OC[C@H]1O[C@@H](N2C=NC3=C2N=CN=C3N)[C@H](O)[C@@H]1OP(=O)([O-])[O-])[C@@H](O)C(=O)NCCC(=O)NCCS
- sinapyl alcohol (MNXM1368946; chebi:28813), C11H14O4, charge 0, SMILES COC1=CC(C=CCO)=CC(OC)=C1O
- caffeoyl-CoA (MNXM1369520; chebi:15518), C30H42N7O19P3S, charge 0, SMILES CC(C)(COP(=O)(O)OP(=O)(O)OC[C@H]1O[C@@H](N2C=NC3=C2N=CN=C3N)[C@H](O)[C@@H]1OP(=O)(O)O)[C@@H](O)C(=O)NCCC(=O)NCCSC(=O)C=CC1=CC=C(O)C(O)=C1
EC numbers: 2.3.1

The same reaction in each source database:
- SABIO-RK 15603: Caffeoyl-CoA + Sinapyl alcohol = Coenzyme A + Sinapyl caffeate
